MNXR162449: Ribitol-5-phosphate cytidylyltransferase

Reaction: CDP-L-ribitol (MNXM1092685) + diphosphate (MNXM11) = CTP (MNXM1103718) + D-ribitol 5-phosphate (MNXM744872)
Mass and charge balanced.

The same reaction in each source database:
- BiGG RBTCT (Ribitol-5-phosphate cytidylyltransferase): Diphosphate + CDP-ribitol = CTP C9H12N3O14P3 + H+ + D-ribitol 5-phosphate
